# Kv7.2
Class: voltage-gated ion channel
Family: Voltage-gated potassium channels (Kv)
Genes: human KCNQ2; mouse Kcnq2; rat Kcnq2

Ligands:
1. Endogenous: PIP2 (activator; pEC50 3.7; human; PMID 16251430)
2. Approved drug: zinc pyrithione (activator; pEC50 5.8; human; PMID 17435769)
3. Approved drug: retigabine (allosteric modulator, activation, non-selective; pEC50 5.6; human; PMID 11466425, 32884139)
4. (S)-N-[1-(3-morpholin-4-yl-phenyl)-ethyl]-3-phenyl-acrylamide (activator; pEC50 5.5; human; PMID 12852750, 16904708)
5. ICA-069673 (activator, selective; pEC50 6.2; human; PMID 24900334)
6. ICA-27243 (activator; pEC50 6.3; human; PMID 19733209)
7. QO-58 (activator; pEC50 6.3; human; PMID 23013484)
8. azetukalner (activator, activation; human)
9. flindokalner (activator; pEC50 5.0; human; PMID 11378159)
10. flupirtine (activator; pEC50 5.0; human; PMID 14736843)
11. opakalim (activator, activation; human)
12. ztz240 (activator; pEC50 6.7; unknown; PMID 20584905)
13. L735821 (channel blocker; pIC50 5.8; human; PMID 9827540)
14. tetraethylammonium (channel blocker, non-selective; pIC50 3.5-3.9; human; PMID 10711337, 10953053)
15. ML252 (inhibitor; pIC50 7.2; human; PMID 22793372)
16. XE991 (inhibitor, non-selective; pIC50 6.2; human; PMID 9836639)
17. linopirdine (inhibitor, non-selective; pIC50 5.3; human; PMID 9836639)